MNXR162399: Isobutyryl phosphotransacetylase

Reaction: Isobutyryl phosphate (MNXM1093219) + CoA (MNXM727276) = 2-methylpropanoyl-CoA (MNXM1104531) + phosphate (MNXM9)
Not balanced or not checked.
Compounds:
- Isobutyryl phosphate (MNXM1093219; biggM:ib_p)
- CoA (MNXM727276; chebi:57287), C21H32N7O16P3S, charge -4, SMILES CC(C)(COP(=O)([O-])OP(=O)([O-])OC[C@H]1O[C@@H](N2C=NC3=C2N=CN=C3N)[C@H](O)[C@@H]1OP(=O)([O-])[O-])[C@@H](O)C(=O)NCCC(=O)NCCS
- 2-methylpropanoyl-CoA (MNXM1104531; chebi:57338), C25H38N7O17P3S, charge -4, SMILES CC(C)C(=O)SCCNC(=O)CCNC(=O)[C@H](O)C(C)(C)COP(=O)([O-])OP(=O)([O-])OC[C@H]1O[C@@H](N2C=NC3=C2N=CN=C3N)[C@H](O)[C@@H]1OP(=O)([O-])[O-]
- phosphate (MNXM9; chebi:43474), HO4P, charge -2, SMILES [H]OP(=O)([O-])[O-]

The same reaction in each source database:
- BiGG PTAVAL (Isobutyryl phosphotransacetylase): Coenzyme A + Isobutyryl phosphate = Phosphate + Isobutyryl-CoA
